Organism: Homo sapiens

Regulation collected from pathway and interaction resources:
1. Binding partners, no direction known: DNMT3A [SPIKE; PMID 15616584]

Intercellular roles and location: intracellular

Target: MAX+MYC+ZMIZ1
Identifier: complex of P01106_P61244_Q9ULJ6